Pathway figure: Interaction of Central Nervous System and Acute Kidney Injury: Pathophysiology and Clinical Perspectives
Paper: The Interaction of Central Nervous System and Acute Kidney Injury: Pathophysiology and Clinical Perspectives. Yiru Wang, et al. Front Physiol. 2022;13:826686. PMC8931545, F2
Possible Homo sapiens genes, matched automatically to the figure's text: SCN10A, AGTR1, ATM, SLC33A1, PGR-AS1, DECR1, CYBA, CYBB, DUOX1, DUOX2, NCF1, NCF2, NCF4, NOX1, NOX3, NOX4, NOX5, RAC1, NFKB1, RELA, RELB, REL, NFKB2

Caption: The role of proinflammatory cytokines and angiotensin II (Ang II) in the paraventricular nuclear (PVN) during acute kidney injury (AKI). The systemic inflammatory response to AKI leads to an increase in central nervous system (CNS) pro-inflammatory cytokines. Both Ang II and pro-inflammatory cytokines stimulate NAD(P)H oxidase activity and activate the NF-κB signaling pathway, leading to further cytokine synthesis and Ang II binding to the Ang II type 1 (AT1) receptor, creating positive feedback loops. The activation of the NF-κB signaling pathway also leads to an increase in norepinephrine (NE) release, promoting sympathetic nervous system (SNS) activity, further exacerbating kidney injury.
